MNXR99817: Beta-N-acetylglucosaminylglycopeptide beta-1,4-galactosyltransferase, Golgi

Reaction: UDP (MNXM1102128) + Keratan sulfate II biosynthesis, precursor 10 (MNXM12009) = UDP-alpha-D-galactose (MNXM1104754) + Keratan sulfate II biosynthesis, precursor 9 (MNXM12025)
Not balanced or not checked.
Compounds:
- UDP (MNXM1102128; chebi:58223), C9H11N2O12P2, charge -3, SMILES O=C1C=CN([C@@H]2O[C@H](COP(=O)([O-])OP(=O)([O-])[O-])[C@@H](O)[C@H]2O)C(=O)N1
- Keratan sulfate II biosynthesis, precursor 10 (MNXM12009; biggM:ksii_core2_pre10)
- UDP-alpha-D-galactose (MNXM1104754; chebi:66914), C15H22N2O17P2, charge -2, SMILES O=C1C=CN([C@@H]2O[C@H](COP(=O)([O-])OP(=O)([O-])O[C@H]3O[C@H](CO)[C@H](O)[C@H](O)[C@H]3O)[C@@H](O)[C@H]2O)C(=O)N1
- Keratan sulfate II biosynthesis, precursor 9 (MNXM12025; biggM:ksii_core2_pre9)

The same reaction in each source database:
- BiGG G14T5g (Beta-N-acetylglucosaminylglycopeptide beta-1,4-galactosyltransferase, Golgi): H+ + Keratan sulfate II biosynthesis, precursor 10 + UDP C9H11N2O12P2 = UDPgalactose + Keratan sulfate II biosynthesis, precursor 9
